Veratridine
Homo sapiens, Comparative Toxicogenomics Database, MeSH D014701

Effects on cell and tissue processes:
- Saxitoxin inhibits the reaction [Veratridine affects cellular calcium ion homeostasis], in Mesencephalon, Neural Stem Cells, Cell Line, Intracellular Space (PMID 33269408)
- Tetrodotoxin inhibits the reaction [Veratridine affects cellular calcium ion homeostasis], in Mesencephalon, Neural Stem Cells, Cell Line, Intracellular Space (PMID 33269408)
- Veratridine affects cellular calcium ion homeostasis, in Mesencephalon, Neural Stem Cells, Cell Line, Intracellular Space (PMID 33269408)
- Veratridine affects cellular calcium ion homeostasis, in Neurons (PMID 33713149)
- Veratridine results in increased neuronal action potential, in Mesencephalon, Neural Stem Cells, Cell Line (PMID 33269408)
- Glutathione inhibits the reaction [Veratridine promotes the reaction [Methotrexate results in increased positive regulation of apoptotic process]], in MCF-7 Cells (PMID 23675469)
- Veratridine promotes the reaction [Methotrexate results in increased positive regulation of apoptotic process], in MCF-7 Cells (PMID 23675469)
